# TRIM50
Type: protein
Organism: Homo sapiens
Identifier: Q86XT4
Protein name: E3 ubiquitin-protein ligase TRIM50

Curated causal relations that act on it:
Ub:E2 (complex: E2 conjugating enzyme, Ubiquitin) up-regulates the activity of TRIM50 by ubiquitination.
  Evidence (PMID 34199813; Homo sapiens): The ubiquitination process is mediated sequentially by three classes of enzymes consisting of a Ub-activating enzyme E1, a Ub-conjugating enzyme E2, and a Ub ligase E3. Ub is first activated by E1 in an adenosine 5′-triphosphate (ATP)-dependent manner t